Reaction: L-alanine + L-threonine = L-ala-L-thr + H2O
Not balanced or not checked.
Compounds:
- L-alanine (MNXM1105732; chebi:57972), C3H7NO2, charge 0, SMILES C[C@H]([NH3+])C(=O)[O-]
- L-threonine (MNXM142; chebi:57926), C4H9NO3, charge 0, SMILES C[C@@H](O)[C@H]([NH3+])C(=O)[O-]
- L-ala-L-thr (MNXM527718; seedM:cpd29699)
- H2O (WATER; mnx:WATER), H2O, charge 0, SMILES [H]O[H]

The same reaction in each source database:
- ModelSEED: H2O + L-ala-L-thr = L-Alanine + L-Threonine

Names: aminopeptidase (ala-thr); AMPEPAT

Source identifiers: ModelSEED rxn30242
MetaNetX MNXR179177
